g-secretase mediated erbb4 signaling pathway

Organism: Homo sapiens
Source: BioCarta (as imported by the Pathway Interaction Database) erbb4pathway

Steps (the source gives no order; links and order are inferred where one step's product is used by another):

(1) Complex assembly
Equation: 2 ERBB4 + ErbB4 activators [extracellular region] => ErbB4 activators/ErbB4/ErbB4
Where:
  ErbB4 activators = any of NRG3, NRG2, NRG4, tpa
  tpa = any of NRG3, NRG2, NRG4
  ErbB4 activators/ErbB4/ErbB4 = complex of ErbB4 activators, 2 ERBB4 {active}
Followed by: step 5, step 2, step 4

(2)
Equation: PKC => PKC {active}
Enzyme or catalyst: ErbB4 activators/ErbB4/ErbB4
Where:
  PKC = any of PKC-alpha (PRKCA), PKC-beta (PRKCB)
  PKC {active} = any of PKC-alpha (PRKCA), PKC-beta (PRKCB)
Followed by: step 3

(3)
Equation: ADAM17/TACE => ADAM17/TACE {active}
Enzyme or catalyst: PKC {active}
Followed by: step 4

(4)
Equation: ErbB4 activators/ErbB4/ErbB4 => ErbB4/ErbB4 {active} [cytoplasm]
Enzyme or catalyst: ADAM17/TACE {active}
Negative regulators: Bb-94
Where:
  ErbB4/ErbB4 {active} = complex of 2 ERBB4
Followed by: step 6

(5)
Equation: ErbB4 activators/ErbB4/ErbB4 => ErbB4/ErbB4 {active} [cytoplasm]
Enzyme or catalyst: gamma-secretase precursor
Where:
  gamma-secretase precursor = complex of Presenilin 1 (PSEN1)
Followed by: step 6

(6) Transport
Equation: ErbB4/ErbB4 {active} [cytoplasm] => ErbB4/ErbB4 {active} [nucleus]
Followed by: step 7

(7) Gene expression
Positive regulators: ErbB4/ErbB4 {active} [nucleus]

Genes (8): ADAM17, ERBB4, NRG2, NRG3, NRG4, PRKCA, PRKCB, PSEN1